MNXR130703: asparaginase

Reaction: Glycyl-D-asparagine (MNXM167861) + H2O (WATER) = NH4(+) (MNXM729302) + Glycyl-D-aspartate (MNXM731370)
Not balanced or not checked.
Compounds:
- Glycyl-D-asparagine (MNXM167861; sabiorkM:26827)
- H2O (WATER; mnx:WATER), H2O, charge 0, SMILES [H]O[H]
- NH4(+) (MNXM729302; chebi:28938), H4N, charge 1, SMILES [H][N+]([H])([H])[H]
- Glycyl-D-aspartate (MNXM731370; sabiorkM:26826)
EC numbers: 3.5.1.1 (asparaginase)

The same reaction in each source database:
- SABIO-RK 11675: H2O + Glycyl-D-asparagine = NH3 + Glycyl-D-aspartate
